BioModels BIOMD0000000688: Wodarz2007 - Cytomegalovirus infection model with cytotoxic T lymphocyte and natural killer cell response

Organism: Mus
Publication: PMID 17251133, doi:10.1093/intimm/dxh303
Annotated as: GO:0009615, EFO:0001062

This a model from the article:
Dynamics of killer T cell inflation in viral infections.
Wodarz D, Sierro S, Klenerman P. J R Soc Interface 2007 Jun 22;4(14):533-43 17251133 ,
Abstract:
Upon acute viral infection, a typical cytotoxic T lymphocyte (CTL) response is characterized by a phase of expansion and contraction after which it settles at a relatively stable memory level. Recently, experimental data from mice infected with murine cytomegalovirus (MCMV) showed different and unusual dynamics. After acute infection had resolved, some antigen specific CTL started to expand over time despite the fact that no replicative virus was detectable. This phenomenon has been termed as "CTL memory inflation". In order to examine the dynamics of this system further, we developed a mathematical model analysing the impact of innate and adaptive immune responses. According to this model, a potentially important contributor to CTL inflation is competition between the specific CTL response and an innate natural killer (NK) cell response. Inflation occurs most readily if the NK cell response is more efficient than the CTL at reducing virus load during acute infection, but thereafter maintains a chronic virus load which is sufficient to induce CTL proliferation. The model further suggests that weaker NK cell mediated protection can correlate with more pronounced CTL inflation dynamics over time. We present experimental data from mice infected with MCMV which are consistent with the theoretical predictions. This model provides valuable information and may help to explain the inflation of CMV specific CD8+T cells seen in humans as they age.
This model was taken from the CellML repository and automatically converted to SBML.
The original model was: Wodarz D, Sierro S, Klenerman P. (2007) - version=1.0
The original CellML model was created by:
Catherine Lloyd
The University of Auckland

Compartments: Mouse (size 1)

Species
- x: initial 1; CL:0000000; NCIT:C16505; GO:0005623
- y_0: initial 0; EFO:0001062; BTO:0000152
- y_1: initial 0; EFO:0001062; BTO:0000152
- L: initial 0; EFO:0001062; BTO:0000152
- v: initial 1; EFO:0001062; GO:0019012
- z_a: initial 1; BTO:0000289; CL:0000910
- m_0: initial 0; CL:0000898
- m_1: initial 0; CL:0000898
- m_2: initial 0; CL:0000898
- m_3: initial 0; CL:0000898
- m_4: initial 0; CL:0000898
- m_5: initial 0; CL:0000898
- m_6: initial 0; CL:0000898
- m_7: initial 0; CL:0000898
- m_8: initial 0; CL:0000898
- z_i: initial 0.1; CL:0000623; BTO:0000914

Reactions
1. Host cell proliferation: (nothing) => x
   rate = COMpartment * Constant_flux__irreversible(lambda)
   GO:0008283
2. Host cell death: x => (nothing)
   rate = COMpartment * d * x
   GO:0008219
3. Infection 1: x => y_0
   modifier: v (raises the rate)
   rate = COMpartment * function(beta, v, x)
4. Infection 2: x => L
   modifier: v (raises the rate)
   rate = COMpartment * function(gamma, v, x)
5. Infected cell death 1: y_0 => (nothing)
   rate = COMpartment * a0 * y_0
   GO:0008219
6. Infected cell infection progression 1: y_0 => y_1
   rate = COMpartment * eta * y_0
7. Infected cell infection progression 2: L => y_0
   rate = COMpartment * phi * L
8. CTL-induced infected cell death 1: y_0 => (nothing)
   modifier: z_a (raises the rate)
   rate = COMpartment * function(pa, z_a, y_0)
   GO:0012501
9. Infected cell death 2: y_1 => (nothing)
   rate = COMpartment * a1 * y_1
   GO:0008219
10. CTL-induced infected cell death 2: y_1 => (nothing)
   modifier: z_a (raises the rate)
   rate = COMpartment * function(pa, z_a, y_1)
   GO:0012501
11. Infected cell death 3: L => (nothing)
   rate = COMpartment * d * L
   GO:0008219
12. Virus particle production: (nothing) => v
   modifier: y_1 (raises the rate)
   rate = COMpartment * function_1(k, y_1)
13. Viral particle degradation: v => (nothing)
   rate = COMpartment * u * v
14. Precursor T-cell differentiation 2: (nothing) => z_a
   modifier: m_8 (raises the rate)
   rate = COMpartment * function_2(alpha, m_8)
   GO:0030217
15. Infection-induced CTL proliferation stimulation: (nothing) => z_a
   modifiers: y_0 (raises the rate), y_1 (raises the rate)
   rate = COMpartment * function_3(ca, y_0, y_1, z_a)
   NCIT:C20863
16. CTL cell death: z_a => (nothing)
   rate = COMpartment * ba * z_a
   GO:0008219
17. Naive CTL division 1: m_0 => 2 m_1
   rate = COMpartment * r * m_0
   GO:0051301
18. Naive CTL division 2: m_1 => 2 m_2
   rate = COMpartment * r * m_1
   GO:0051301
19. Naive CTL division 3: m_2 => 2 m_3
   rate = COMpartment * r * m_2
   GO:0051301
20. Naive CTL division 4: m_3 => 2 m_4
   rate = COMpartment * r * m_3
   GO:0051301
21. Naive CTL division 5: m_4 => 2 m_5
   rate = COMpartment * r * m_4
   GO:0051301
22. Naive CTL division 6: m_5 => 2 m_6
   rate = COMpartment * r * m_5
   GO:0051301
23. Naive CTL division 7: m_6 => 2 m_7
   rate = COMpartment * r * m_6
   GO:0051301
24. Naive CTL division 8: m_7 => 2 m_8
   rate = COMpartment * r * m_7
   GO:0051301
25. Precursor T-cell differentiation 1: m_8 => (nothing)
   rate = COMpartment * r * m_8
   GO:0030217
26. NK cell production: (nothing) => z_i
   rate = COMpartment * Constant_flux__irreversible(xi)
   GO:0001866
27. NK infection-induced production: (nothing) => z_i
   modifiers: y_0 (raises the rate), y_1 (raises the rate)
   rate = COMpartment * function_4(ci, y_0, y_1, z_i)
28. NK cell death: z_i => (nothing)
   rate = COMpartment * bi * z_i
   GO:0008219
29. NK-induced infected cell death 1: y_0 => (nothing)
   modifier: z_i (raises the rate)
   rate = COMpartment * function(p_i, z_i, y_0)
30. NK-induced infected cell death 2: y_1 => (nothing)
   modifier: z_i (raises the rate)
   rate = COMpartment * function(p_i, z_i, y_1)

Rules and equations
- R0 = lambda * eta / (d * a1 * (a0 + eta)) * (beta + gamma * phi / (phi + d))

Functions
- Constant_flux__irreversible(v) = v
- function(parameter, modifier, substrate) = parameter * modifier * substrate
- function_1(param, mod) = param * mod
- function_2(parameter, modifier) = parameter * modifier
- function_3(c_a, y0, y1, za) = c_a * (y0 + y1) * za
- function_4(c_i, y0, y1, zi) = c_i * (y0 + y1) * zi

Parameters
a0 = 0.1; a1 = 0.2; k = 1; u = 1; lambda = 10; d = 0.1; beta = 0.1; gamma = 0.5; alpha = 0.2; phi = 0.1; eta = 0.01; pa = 1e-06
ca = 15.5; r = 1; ba = 0.1; p_i = 1; ci = 12; bi = 0.1; xi = 0.01